VRK3
Type: protein
Organism: Homo sapiens
Identifier: Q8IV63
Protein name: Serine/threonine-protein kinase VRK3

Curated causal relations that act on it:
1. CDK5 (Cyclin-dependent kinase 5) up-regulates the activity of VRK3 by phosphorylation at Ser108 (RPPTPKSsPQKTRKS).
  Evidence (PMID 27346674): Vaccinia-related kinase 3 (VRK3), a member of the VRK family, is widely expressed in human tissues and increases VHR phosphatase activity through a direct binding Here we report that oxidative stress-induced cyclin-dependent kinase 5 (CDK5) activation stimulates neuroprotective signaling via phosphorylation of vaccinia-related kinase 3 (VRK3) at Ser 108. The binding of vaccinia H1-related (VHR) phosphatase to phosphorylated VRK3 increased its affinity for phospho-ERK and subsequently downregulated ERK activation 
2. CDK5/CDK5R1 (complex: CDK5, CDK5R1) up-regulates the activity of VRK3 by phosphorylation at Ser108 (RPPTPKSsPQKTRKS).
  Evidence (PMID 27346674): Vaccinia-related kinase 3 (VRK3), a member of the VRK family, is widely expressed in human tissues and increases VHR phosphatase activity through a direct binding Here we report that oxidative stress-induced cyclin-dependent kinase 5 (CDK5) activation stimulates neuroprotective signaling via phosphorylation of vaccinia-related kinase 3 (VRK3) at Ser 108. The binding of vaccinia H1-related (VHR) phosphatase to phosphorylated VRK3 increased its affinity for phospho-ERK and subsequently downregulated ERK activation 